8-((4-chlorophenyl)thio)cyclic-3',5'-AMP
Rattus norvegicus, Comparative Toxicogenomics Database, MeSH C015929

8-((4-chlorophenyl)thio)cyclic-3',5'-AMP results in increased phosphorylation of protein:
- Akt1, Creb1 (PMID 20610540)

8-((4-chlorophenyl)thio)cyclic-3',5'-AMP results in decreased phosphorylation of protein:
- Cfl1 (PMID 20610540)

8-((4-chlorophenyl)thio)cyclic-3',5'-AMP results in decreased activity of protein:
- Rhoa (PMID 20610540)

8-((4-chlorophenyl)thio)cyclic-3',5'-AMP affects the splicing of exon:
- Snap25 (PMID 22684629)

Interactions in context:
- 8-((4-chlorophenyl)thio)cyclic-3',5'-AMP results in increased phosphorylation of and results in increased activity of CREB1 protein (PMID 14741741)
- 8-((4-chlorophenyl)thio)cyclic-3',5'-AMP inhibits the reaction [RHOA protein binds to RTKN protein] (PMID 20610540)
- [1-Methyl-3-isobutylxanthine co-treated with 8-((4-chlorophenyl)thio)cyclic-3',5'-AMP] results in increased activity of [SCNN1A protein binds to SCNN1B protein binds to SCNN1G protein] (PMID 15161604)
- N-(2-(4-bromocinnamylamino)ethyl)-5-isoquinolinesulfonamide inhibits the reaction [8-((4-chlorophenyl)thio)cyclic-3',5'-AMP affects the splicing of SNAP25 exon] (PMID 22684629)
- 8-((4-chlorophenyl)thio)cyclic-3',5'-AMP promotes the reaction [Capsaicin results in increased activity of TRPV1] (PMID 12886029)
